Compound: Tungsten carbide
KEGG compound C19183
Also called: WC

[Properties]
  Formula: WC
  Exact mass: 195.9509
  Mol weight: 195.8507

[Cross-references]
  CAS: 12070-12-1
  PubChem: 124489855
  ChEBI: 82283
